MNXR190601: Activation of adipic acid for formation of adipoyl carnitine

Reaction: hexanedioyl-CoA (MNXM1104115) + diphosphate (MNXM11) + AMP (MNXM728294) = hexanedioate (MNXM2800) + ATP (MNXM3) + CoA (MNXM727276)
Mass and charge balanced.
EC numbers: 6.2.1.-

The same reaction in each source database:
- BiGG ADPACDAc (Activation of adipic acid for formation of adipoyl carnitine): AMP C10H12N5O7P + Diphosphate + Adipoyl-CoA; 5-Carboxypentanoyl-CoA = ATP C10H12N5O13P3 + Coenzyme A + Adipic acid; hexane-1,6-dioic acid
- KEGG R06944: Adipate + CoA + ATP <=> Adipyl-CoA + AMP + Diphosphate
- ModelSEED rxn04753 (R06944; dicarboxylate acyl coa transferase (c6:0)): ATP + CoA + Adipate = PPi + AMP + H+ + Adipyl-CoA
- VMH ADPACDAc: ATP + Coenzyme A + adipic acid => AMP + Diphosphate + adipoylcoa
